Pathway: AMP biosynthesis via de novo pathway
Organism: Drosophila mojavensis (Fruit fly)

Class: Purine metabolism

Sub-pathway: AMP from IMP
Step 1 of 2: Adenylosuccinate synthetase, gene GI22153, UniProt B4K8W7, EC 6.3.4.4
  IMP + L-aspartate + GTP = N(6)-(1,2-dicarboxyethyl)-AMP + GDP + phosphate + 2 H(+) [RHEA:15753]
  Cofactors: Mg(2+)
  Location: Cytoplasm
  Function: Plays an important role in the de novo pathway and in the salvage pathway of purine nucleotide biosynthesis. Catalyzes the first committed step in the biosynthesis of AMP from IMP (By similarity).
  Evidence for the pathway: by sequence model
